trehangelin biosynthetic gene cluster from Polymorphospora rubra (MIBiG BGC0001810)

Organism: Polymorphospora rubra (NCBI taxon 338584)
Biosynthetic class: PKS
Locus: LC144914.1
Annotation: completeness unknown, quality questionable.

Compounds
- trehangelin: C22H34O13, 506.1999 Da; SMILES C/C=C(\C)/C(=O)O[C@H]1[C@@H]([C@H](O[C@@H]([C@@H]1O)O[C@@H]2[C@H](O[C@@H]([C@@H]([C@H]2O)O)OC(=O)/C(=C/C)/C)CO)CO)O; database ids pubchem:132599844

Genes, in cluster order
- thgA (BAU79595.1): major facilitator superfamily MFS_1
- thgB (BAU79596.1): serine/threonine protein kinase. predicted role: regulatory; domains Pkinase
- thgC (BAU79597.1): protein ThgC
- thgD (BAU79598.1): alpha-amylase. predicted role: biosynthetic, additional; domains Alpha-amylase, Alpha-amylase_C
- thgE (BAU79599.1): conserved TM helix repeat-containing protein
- thgF (BAU79600.1): major facilitator superfamily MFS_1. predicted role: transport
- thgG (BAU79601.1): two component transcriptional regulator, LuxR family. predicted role: regulatory
- thgH (BAU79602.1): enoyl-CoA hydratase. predicted role: biosynthetic, additional; domain order ECH
- thgI (BAU79603.1): 3-oxoacyl-[acyl-carrier-protein] synthase. predicted role: biosynthetic, additional; domains fabH
- thgJ (BAU79604.1): acyl transferase
- thgK (BAU79605.1): short-chain dehydrogenase/reductase. predicted role: biosynthetic, additional; domain order PKS_KR
- thgL (BAU79606.1): transcriptional regulator, LacI family. predicted role: regulatory

References: PMID 27311629